Potential role of red blood cell dynamics and iron homeostasis in the clinical presentation of COVID-19
Anemia and iron metabolism in COVID-19: a systematic review and meta-analysis. Petek Eylul Taneri, et al. Eur J Epidemiol. 2020;35(8):763-773. PMC7438401, F2

The potential role of red blood cell dynamics and iron homeostasis in the clinical presentation of COVID-19. The figure shows two potential pathways through which iron metabolism may be involved in the pathophysiology of COVID-19. Pathway 1: the virus inflicts hypoxia via direct deleterious effects on the respiratory system, altering the inflammatory response leading to anemia. Pathway 2: the innate immune system may aim to decrease the bioavailability of iron in order to prevent an expanding viral load in the acute-phase of the infection. This leads to the activation of hepcidin, sequestration of iron within cells, increased levels of ferritin and decreased hemoglobin, culminating in hypoxia
